RHEA:44036: 12,13-epoxy-(9Z)-octadecenoate + H2O = 12,13-dihydroxy-(9Z)-octadecenoate

Left side:
- 12,13-epoxy-(9Z)-octadecenoate [vernolate]: CHEBI:84026; formula C18H31O3, charge -1; SMILES CCCCCC1OC1C/C=C\CCCCCCCC(=O)[O-]
- H2O [water]: CHEBI:15377; formula H2O, charge 0; SMILES O
Right side:
- 12,13-dihydroxy-(9Z)-octadecenoate [12,13-DiHOME(1−)]: CHEBI:84028; formula C18H33O4, charge -1; SMILES CCCCCC(O)C(O)C/C=C\CCCCCCCC(=O)[O-]
Reaction SMILES (left to right): CCCCCC1OC1C/C=C\CCCCCCCC(=O)[O-].[H]O[H]>>CCCCCC(O)C(O)C/C=C\CCCCCCCC(=O)[O-]
Status: approved, chemically balanced.
Gene Ontology function: GO:0004301 epoxide hydrolase activity
Cross-references: MetaCyc RXN-12134
Specific form of: an epoxide + H2O = an ethanediol (RHEA:19037)

Enzymes curated in Swiss-Prot (1 proteins, 1 organisms):
- Caenorhabditis elegans: ceeh-1, Epoxide hydrolase 1 (G5EBI4; physiological direction left-to-right; experimental; PMID:18267101)

Literature: PMID:18267101
